The mitochondrial generated ROS-mediated activation of the p38 MAPK stress response pathway
Thioredoxin-ASK1 complex levels regulate ROS-mediated p38 MAPK pathway activity in livers of aged and long-lived Snell dwarf mice. Ching-Chyuan Hsieh, et al. FASEB J. ;20(2):259-268. PMC1479092, F1

The mitochondrial generated ROS-mediated activation of the p38 MAPK stress response pathway. The pathway depicts (a) the effect of mitochondrial ROS production on levels of oxidized thioredoxin [Trx (S)2] and reduced thioredoxin [Trx (SH)2]; (b) the effects of (a) on the ASK1/Trx (SH)2-ASK1 ratio; the oxidation of Trx-ASK1 causes release of the ASK1 and makes it available to activate downstream p38 MAPK pathway targets; (c) Phospho-ASK1 activates MKK3 by phosphorylation of its catalytic site; (d) P-MKK3-P activates p38α by phosphorylation of its catalytic site; (e) P-p38α-P translocates to the nucleus where it complexes with and activates MAPK activating protein kinase 2 (MK2); (g) the P-p38α-P [unk] MK2 complex activates a transcription factor (TF) and complexes with (h) MAPK phosphatase (MKP). The complex translocates to the cytoplasm (i) where it dissociates (j) into p38α, MK2, and MKP, and the stress response cycle starts again; (k) under normal unstressed conditions MK2 translocates to the nucleus where it is activated by P-p38α-P in response to a stress stimulus. (l) it is not established that MK2 complexes with P-p38α-P in the cytoplasm and that the complex translocates to the nucleus in response to a stress signal.

Text mining of the figure suggests these Homo sapiens genes: ATF2, ATF1, ELK1, TF, JUNB, JUN
